RSc1790 regulon
Cupriavidus taiwanensis, RegPrecise 3

Biological process: Sugar utilization
Regulator family: LacI
Regulator locus tag: RALTA_A1435
Regulog: RSc1790 - Ralstonia
Regulator type: Transcription factor
Regulation mode: repressor
Size: 6 genes in 1 operons
Method: comparative genomics reconstruction; positions are relative to the first gene's start codon

Regulated operons:
- RSc1790-RSc1791-RSc1792-RSc1793-RSc1794-RSc1795. Site: GAATGAAAACGTTTTCATTT at -74 (score 6.6). Genes: RSc1790 (RALTA_A1435): Predicted sugar utilization transcriptional regulator, LacI family; RSc1791 (RALTA_A1434): Predicted sugar ABC transporter, substrate-binding protein; RSc1792 (RALTA_A1433): Predicted sugar ABC transporter, permease protein 1; RSc1793 (RALTA_A1432): Predicted sugar ABC transporter, permease protein 2; RSc1794 (RALTA_A1431): Predicted sugar ABC transporter, ATP-binding protein; RSc1795 (RALTA_A1430): 3',5'-cyclic-nucleotide phosphodiesterase (EC 3.1.4.17).
